OptFlux repository model iTZ479: Glucan Metabolism
Organism: Thermotoga maritima MSB8
5 reactions and 6 genes.

reaction | equation | compartment | EC | gene rule | PMID
glucan hydrolysis by beta-1,4- and beta-1,3 glucosidase | beta-1,3/1,4-glucan (Barley, n=4, Glc beta1->3,4 Glc) + 3 H2O => 4 D-Glucose | cytoplasm | - | TM_0024 or (TM_0025 or TM_0076) or TM_1524 | -
glucan hydrolysis by beta-1,4- and beta-1,3 glucosidase | beta-1,3/1,4-glucan (Barley, n=6, Glc beta1->3,4 Glc) + 5 H2O => 6 D-Glucose | cytoplasm | - | TM_1524 or (TM_0025 or TM_0076) or TM_0024 | -
glucan hydrolysis by beta-1,4- and beta-1,3 glucosidase | beta-1,3/1,4-glucan (Barley, n=1500, Glc beta1->3,4 Glc) + 249 H2O => 250 beta-1,3/1,4-glucan (Barley, n=6, Glc beta1->3,4 Glc) | extracellular | - | TM_0305 or TM_1525 | -
glucan hydrolysis by beta-1,4- and beta-1,3 glucosidase | beta-1,3/1,4-glucan (Barley, n=1500, Glc beta1->3,4 Glc) + 309 H2O => 180 beta-1,3/1,4-glucan (Barley, n=4, Glc beta1->3,4 Glc) + 130 beta-1,3/1,4-glucan (Barley, n=6, Glc beta1->3,4 Glc) | extracellular | - | TM_1525 or TM_0305 | -
glucan hydrolysis by beta-1,4- and beta-1,3 glucosidase | beta-1,3/1,4-glucan (Barley, n=1500, Glc beta1->3,4 Glc) + 374 H2O => 375 beta-1,3/1,4-glucan (Barley, n=4, Glc beta1->3,4 Glc) | extracellular | - | TM_0305 or TM_1525 | -

Genes: TM_0024, TM_0025, TM_0076, TM_1524, TM_0305, TM_1525